EC 2.1.1.45: thymidylate synthase (BRENDA) (part 2 of 11)
Reaction: 5,10-methylenetetrahydrofolate + dUMP = dihydrofolate + dTMP
Inhibitors (-) in Homo sapiens: N-([5-[2-(2,4-diaminoquinazolin-6-yl)ethyl]-2,3-dihydrothiophen-2-yl]carbonyl)-4-methylideneglutamic acid [McGuire 2009]; N-[4-[2-(2,4-diamino-7H-pyrrolo[2,3-d]pyrimidin-5-yl)ethyl]benzoyl]-4-methylideneglutamic acid [McGuire 2009]; N-[4-[2-(2,4-diaminopyrido[3,2-d]pyrimidin-6-yl)ethyl]benzoyl]-4-methylideneglutamic acid [McGuire 2009]; N-[4-[2-(2,4-diaminoquinazolin-6-yl)ethyl]-2-fluorobenzoyl]-4-methylideneglutamic acid [McGuire 2009]; N-[4-[2-(2,4-diaminoquinazolin-6-yl)ethyl]benzoyl]-4-methylideneglutamic acid [McGuire 2009]; N-[4-[2-(2-amino-4-methylquinazolin-6-yl)ethyl]benzoyl]-4-methylideneglutamic acid [McGuire 2009]; 5-fluoropyrimidine-2,4(1H,3H)-dione [Showalter 2008]; 5-fluorodeoxyuridine [Jason 2008]; 5-fluorodeoxyuridine (forms an inhibitory, ternary covalent complex with the enzyme) [Bielas 2009]; 10-propargyl-5,8-dideazafolate [Gangjee 2009]; 2-amino-5-[(2,5-dimethoxyphenyl)sulfanyl]-6-ethylthieno[2,3-d]pyrimidin-4(3H)-one [Gangjee 2009]; 2-amino-5-[(2-chlorophenyl)sulfanyl]-6-ethylthieno[2,3-d]pyrimidin-4(3H)-one [Gangjee 2009]; 2-amino-5-[(3,4-dichlorophenyl)thio]-6-ethylthieno[2,3-d]pyrimidin-4(3H)-one [Gangjee 2009]; 2-amino-5-[(3,5-dichlorophenyl)sulfanyl]-6-ethylthieno[2,3-d]-pyrimidin-4(3H)-one [Gangjee 2009]; 2-amino-5-[(3,5-dimethoxyphenyl)sulfanyl]-6-ethylthieno[2,3-d]pyrimidin-4(3H)-one [Gangjee 2009]; 2-amino-5-[(3-chlorophenyl)sulfanyl]-6-ethylthieno[2,3-d]pyrimidin-4(3H)-one [Gangjee 2009]; 2-amino-5-[(4-bromophenyl)sulfanyl]-6-ethylthieno[2,3-d]pyrimidin-4(3H)-one [Gangjee 2009]; 2-amino-5-[(4-chlorophenyl)sulfanyl]-6-ethylthieno[2,3-d]pyrimidin-4(3H)-one [Gangjee 2009]; 2-amino-6-ethyl-5-(2-naphthylthio)thieno[2,3-d]pyrimidin-4(3H)-one [Gangjee 2009]; 2-amino-6-ethyl-5-(phenylsulfanyl)thieno[2,3-d]pyrimidin-4(3H)-one [Gangjee 2009]; 2-amino-6-ethyl-5-(pyridin-4-ylsulfanyl)thieno[2,3-d]pyrimidin-4(3H)-one [Gangjee 2009]; 2-amino-6-ethyl-5-[(4-fluorophenyl)sulfanyl]thieno[2,3-d]pyrimidin-4(3H)-one [Gangjee 2009]; 2-amino-6-ethyl-5-[(4-nitrophenyl)sulfanyl]thieno[2,3-d]pyrimidin-4(3H)-one [Gangjee 2009]; 4-amino-N10-methylfolic acid [Gangjee 2009]; N-[4-[(2-amino-6-ethyl-4-oxo-3,4-dihydrothieno[2,3-d]pyrimidin-5-yl)thio]benzoyl]-L-glutamic acid [Gangjee 2009]; N-[4-[(2-amino-6-methyl-4-oxo-3,4-dihydrothieno[2,3-d]pyrimidin-5-yl)sulfanyl]benzoyl]-L-glutamic acid (potent inhibitor of thymidylate synthase) [Gangjee 2009]; piritrexim [Gangjee 2009]; plevitrexed [Gangjee 2009]; trimethoprim [Gangjee 2009, Gangjee 2010]
Inhibitors (-) in Homo sapiens: trimetrexate [Gangjee 2009, Gangjee 2010]; N-[4-[(2,4-diamino-5-methyl-furo[2,3-d]pyrimidin-6-yl)thio]-benzoyl]-L-glutamic acid [Gangjee 2010]; 5-fluoro-2'-deoxyuridine-5'-monophosphate [Cardinale 2010]; propylene diphosphonate (mixed competitive-noncompetitive inhibitor with respect to dUMP) [Luo 2011]; ZD1694 [Luo 2011]; LSCQLYQR (octapeptide to specifically target the monomer-monomer interface of the enzyme. A fast-equilibrium mechanism exists that combines trafficking in/out of the cell and degradation pathways within cells) [Cannazza 2014]; 1-(5-cyano-1,6-dihydro-6-oxo-4-p-tolylpyrimidin-2-yl)-4-phenylthiosemicarbazide [Amin 2019]; 2-(2-(4-hydroxybenzylidene)hydrazinyl)-6-oxo-4-(p-tolyl)-1,6-dihydropyrimidine-5-carbonitrile [Amin 2019]; 2-chloro-N'-[5-methyl-4-(4-methylphenyl)-6-oxo-1,6-dihydropyrimidin-2-yl]acetohydrazide [Amin 2019]; 2-hydrazinyl-1,6-dihydro-6-oxo-4-p-tolyl pyrimidine-5-carbonitrile [Amin 2019]; 4-chloro-N'-(5-cyano-1,6-dihydro-6-oxo-4-p-tolylpyrimidin-2-yl)benzohydrazide [Amin 2019]; N',N'-diacetyl-N-(5-cyano-1,6-dihydro-6-oxo-4-p-tolylpyrimidin-2-yl)acetohydrazide (compound induces the level of active caspase 3, and elevates the Bax/Bcl2 ratio 44fold in comparison to the control) [Amin 2019]; N'-(5-cyano-1,6-dihydro-6-oxo-4-p-tolylpyrimidin-2-yl)-4-nitrobenzohydrazide [Amin 2019]; N'-(5-cyano-1,6-dihydro-6-oxo-4-p-tolylpyrimidin-2-yl)benzohydrazide [Amin 2019]; N'-(3-chlorobenzoyl)-2-(2,4-dihydroxypyrimidine-5-sulfonamido)benzoyl hydrazide (IC50 value 0.00126 mM for A-549 cells, 0.00208 mM for OVCAR-3 cells, 0.00182 mM for SCG-7901 cells, 0.00442 mM for MDA-MB-231 cells) [Li 2018]; 2,4-dioxo-N-(2-(1-(m-tolyl)-1H-1,2,3-triazol-4-yl)phenyl)-1, 2, 3, 4-tetrahydropyrimidine-5-sulfonamide [Lu 2019]; N-(2-(1-(2-chlorophenyl)-1H-1,2,3-triazol-4-yl) phenyl)-2,4-dioxo-1,2,3,4-tetrahydropyrimidine-5-sulfonamide [Lu 2019]; N-(2-(1-(3-chlorophenyl)-1H-1,2,3-triazol-4-yl) phenyl)-2,4-dioxo-1, 2,3,4-tetrahydropyrimidine-5-sulfonamide [Lu 2019]; N-(2-(1-(4-chlorophenyl)-1H-1,2,3-triazol-4-yl) phenyl)-2,4-dioxo-1,2,3,4-tetrahydropyrimidine-5-sulfonamide (compound exhibits the most potent activity against A-549 cells (IC50 1.18 microM) and prominent enzyme inhibition. It inhibits A-549 cells proliferation by arresting the cell cycle in the G1/S phase. The inhibitor can downregulate the cycle checkpoint proteins cyclin D1 and cyclin E to inhibit the cell cycle progression, and then induce intrinsic apoptosis by activating caspase-3, and reducing the ratio of bcl-2/bax) [Lu 2019]
Inhibitors (-) in Homo sapiens: N-(3-(1-(2-chlorophenyl)-1H-1,2,3-triazol-4-yl) phenyl)-2,4-dioxo-1,2,3,4-tetrahydropyrimidine-5-sulfonamide [Lu 2019]; N-(3-(1-(3-chlorophenyl)-1H-1,2,3-triazol-4-yl) phenyl)-2,4-dioxo-1,2,3,4-tetrahydropyrimidine-5-sulfonamide [Lu 2019]; N-(3-(1-(4-chlorophenyl)-1H-1,2,3-triazol-4-yl) phenyl)-2,4-dioxo-1,2,3,4-tetrahydropyrimidine-5-sulfonamide [Lu 2019]; N-(4-(1-(2-chlorophenyl)-1H-1,2,3-triazol-4-yl) phenyl)-2,4-dioxo-1,2,3,4-tetrahydropyrimidine-5-sulfonamide [Lu 2019]; N-(4-(1-(3-chlorophenyl)-1H-1,2,3-triazol-4-yl) phenyl)-2,4-dioxo-1,2,3,4-tetrahydropyrimidine-5-sulfonamide [Lu 2019]; N-(4-(1-(4-chlorophenyl)-1H-1,2,3-triazol-4-yl) phenyl)-2,4-dioxo-1,2,3,4-tetrahydropyrimidine-5-sulfonamide [Lu 2019]; crocetin (binding pattern of crocetin is similar to that of ralitrexed and it poses maximum MolDock score as well as the rerank score) [Heble 2016]; curcumin [Heble 2016]; niazimicin [Heble 2016]; niazirin [Heble 2016]; pentalongin [Heble 2016]; picrocrocin [Heble 2016]; ralitrexed [Heble 2016]; scopoletin [Heble 2016]; turmerone [Heble 2016]; nolatrexed upon binding, the two insert regions in thymidylate synthase, the functions of which are unclear, undergo positional shifts toward the catalytic center [Chen 2017]; raltitrexed upon binding, the two insert regions in thymidylate synthase, the functions of which are unclear, undergo positional shifts toward the catalytic center [Chen 2017]; CQLYQRSG (allosteric peptide inhibitor, binds to the dimer interface and stabilizes the inactive form of the protein) [Tochowicz 2015]; LCQFYVVN (allosteric peptide inhibitor, binds to the dimer interface and stabilizes the inactive form of the protein) [Tochowicz 2015]; LSCQLYQR (allosteric peptide inhibitor, binds to the dimer interface and stabilizes the inactive form of the protein) [Tochowicz 2015]; QFYVVNSE (allosteric peptide inhibitor, binds to the dimer interface and stabilizes the inactive form of the protein) [Tochowicz 2015]; SELSCQLY (allosteric peptide inhibitor, binds to the dimer interface and stabilizes the inactive form of the protein) [Tochowicz 2015]; VNSELSCQ (allosteric peptide inhibitor, binds to the dimer interface and stabilizes the inactive form of the protein) [Tochowicz 2015]; YVVNSELS (allosteric peptide inhibitor, binds to the dimer interface and stabilizes the inactive form of the protein) [Tochowicz 2015]
Ki in Homo sapiens: 0.023 mM for methotrexate (uncompetitive with methylene tetrahydrofolate) [Blakeley 1963]; 0.00001 mM for 5-Formyl-2'-deoxyuridylic acid [Danenberg 1977]; 0.00001 mM for 5-trifluoromethyl-2'-deoxyuridylic acid [Danenberg 1977]; 0.00004 mM for 5-Mercapto-2'-deoxyuridylic acid [Danenberg 1977]; 0.0006 mM for pteroyltetraglutamate [Radparvar 1988]; 0.001 mM for pteroylpentaglutamate [Radparvar 1988]; 0.002 mM for pteroylhexaglutamate [Radparvar 1988]; 0.0034 mM for Pteroyltriglutamate [Radparvar 1988]; 0.0034 mM for Pteroylheptaglutamate [Radparvar 1988]; 0.0076 mM for pteroylmonoglutamate [Radparvar 1988]; 0.0132 mM for pteroyldiglutamate [Radparvar 1988]; 0.0016 mM for 10-formyldihydropteroylpentaglutamate [Balinska 1991]; 0.0000017 mM for 5-fluoro-2'-deoxyuridylic acid [Hekmat-Nejad 1996]; 0.00001 mM for 5-Mercapto-2'-deoxyuridylic acid [Spencer 1997]; 0.000038 mM for ZD9331 (pH 7.2, 22°C) [Lovelace 2007]; 0.0027 mM for 1,3-propanediphosphonic acid (pH 7.2, 22°C) [Lovelace 2007]; 0.0011 mM for 5-fluoro-2'-deoxyuridine-5'-monophosphate (wild type enzyme, in 50 mM TES buffer, 50 mM, MgCl2, 13 mM formalin, 2 mM EDTA, 0.15 mM 2-mercaptoethanol, pH 7.4, at 25°C) [Cardinale 2010]; 0.0054 mM for 5-fluoro-2'-deoxyuridine-5'-monophosphate (mutant enzyme E30W, in 50 mM TES buffer, 50 mM, MgCl2, 13 mM formalin, 2 mM EDTA, 0.15 mM 2-mercaptoethanol, pH 7.4, at 25°C) [Cardinale 2010]; 0.0000059 mM for propylene diphosphonate (wild type enzyme, in 50 mM Tris-HCl, pH 7.4, 1 mM EDTA, 0.2% 2-mercaptoethanol, at 22°C) [Luo 2011]; 0.0000113 mM for propylene diphosphonate (mutant enzyme A191K, in 50 mM Tris-HCl, pH 7.4, 1 mM EDTA, 0.2% 2-mercaptoethanol, at 22°C) [Luo 2011]
IC50 in Homo sapiens: 0.000046 mM for N-[4-[(2-amino-6-methyl-4-oxo-3,4-dihydro-5H-pyrrolo[3,2-d]pyrimidin-5-yl)methyl]benzoyl]-L-glutamic acid [Gangjee 2008a]; 0.000046 mM for N-(4-((2-amino-6-methyl-4-oxo-3,4-dihydro-5H-pyrrolo(3,2-d)pyrimidin-5-yl)methyl)benzoyl)-L-glutamic acid (potent dual inhibitor of human TS and human DHFR, 2-fold more potent than PDDF and 206-fold more potent than pemetrexed) [Gangjee 2008a]; 0.000054 mM for (2S)-2-[([4-[(2-amino-6-methyl-4-oxo-4,7-dihydro-3H-pyrrolo[2,3-d]pyrimidin-5-yl)sulfanyl]phenyl]carbonyl)amino]pentanedioic acid [Gangjee 2008a]; 0.000054 mM for N-(4-((2-amino-6-methyl-4-oxo-4,7-dihydro-3H-pyrrolo(2,3-d)pyrimidin-5-yl)thio)benzoyl)-L-glutamic acid (potent inhibitor of human TS and moderate inhibitor of human DHFR) [Gangjee 2008a, Gangjee 2008b]; 0.000085 mM for 10-propargyl-5,8-dideazafolate [Gangjee 2008a, Gangjee 2008b, Gangjee 2009]; 0.0095 mM for pemetrexed [Gangjee 2008a, Gangjee 2008b, Gangjee 2009]; 0.00004 mM for N-[4-[(2-amino-6-methyl-4-oxo-3,4-dihydrothieno[2,3-d]pyrimidin-5-yl)sulfanyl]benzoyl]-L-glutamic acid [Gangjee 2008b, Gangjee 2009]; 0.00004 mM for N-(4-((2-amino-6-methyl-4-oxo-3,4-dihydrothieno(2,3-d)pyrimidin-5-yl)sulfanyl)benzoyl)-L-glutamic acid (potent inhibitor of human TS and of human DHFR, it is a novel dual TS-DHFR inhibitor, 330-fold more potent than pemetrexed) [Gangjee 2008b]; 0.00011 mM for 2-amino-5-[(3,4-dichlorophenyl)sulfanyl]-6-methylthieno[2,3-d]pyrimidin-4(3H)-one [Gangjee 2008b]; 0.00011 mM for 2-amino-6-methyl-5-[(4-nitrophenyl)sulfanyl]thieno[2,3-d]pyrimidin-4(3H)-one [Gangjee 2008b]; 0.00012 mM for 2-amino-6-methyl-5-(2-naphthylsulfanyl)thieno[2,3-d]pyrimidin-4(3H)-one [Gangjee 2008b]; for N-[4-[2-(2-amino-4-methylquinazolin-6-yl)ethyl]benzoyl]-4-methylideneglutamic acid (value above 0.05) [McGuire 2009]; for N-[4-[2-(2,4-diamino-7H-pyrrolo[2,3-d]pyrimidin-5-yl)ethyl]benzoyl]-4-methylideneglutamic acid (value above 0.05) [McGuire 2009]; for N-[4-[2-(2,4-diaminopyrido[3,2-d]pyrimidin-6-yl)ethyl]benzoyl]-4-methylideneglutamic acid (value above 0.05) [McGuire 2009]; 0.0048 mM for N-[4-[2-(2,4-diaminoquinazolin-6-yl)ethyl]-2-fluorobenzoyl]-4-methylideneglutamic acid [McGuire 2009]; 0.0049 mM for N-([5-[2-(2,4-diaminoquinazolin-6-yl)ethyl]-2,3-dihydrothiophen-2-yl]carbonyl)-4-methylideneglutamic acid [McGuire 2009]; 0.008 mM for N-[4-[2-(2,4-diaminoquinazolin-6-yl)ethyl]benzoyl]-4-methylideneglutamic acid [McGuire 2009]; 0.047 mM for N-(4-[[(2,4-diaminopteridin-6-yl)methyl](methyl)amino]benzoyl)glutamic acid [McGuire 2009]
IC50 in Homo sapiens: 0.000054 mM for N-[4-[(2-amino-6-ethyl-4-oxo-3,4-dihydrothieno[2,3-d]pyrimidin-5-yl)thio]benzoyl]-L-glutamic acid [Gangjee 2009]; 0.00022 mM for 2-amino-6-ethyl-5-[(4-nitrophenyl)sulfanyl]thieno[2,3-d]pyrimidin-4(3H)-one [Gangjee 2009]; 0.00023 mM for 2-amino-5-[(3,4-dichlorophenyl)thio]-6-ethylthieno[2,3-d]pyrimidin-4(3H)-one [Gangjee 2009]; 0.00028 mM for 2-amino-6-ethyl-5-(pyridin-4-ylsulfanyl)thieno[2,3-d]pyrimidin-4(3H)-one [Gangjee 2009]; 0.00038 mM for 2-amino-5-[(3-chlorophenyl)sulfanyl]-6-ethylthieno[2,3-d]pyrimidin-4(3H)-one [Gangjee 2009]; 0.00039 mM for 2-amino-5-[(4-bromophenyl)sulfanyl]-6-ethylthieno[2,3-d]pyrimidin-4(3H)-one [Gangjee 2009]; 0.00069 mM for 2-amino-5-[(3,5-dichlorophenyl)sulfanyl]-6-ethylthieno[2,3-d]-pyrimidin-4(3H)-one [Gangjee 2009]; 0.00075 mM for 2-amino-5-[(4-chlorophenyl)sulfanyl]-6-ethylthieno[2,3-d]pyrimidin-4(3H)-one [Gangjee 2009]; 0.0011 mM for 2-amino-5-[(2-chlorophenyl)sulfanyl]-6-ethylthieno[2,3-d]pyrimidin-4(3H)-one [Gangjee 2009]; 0.0012 mM for 2-amino-5-[(3,5-dimethoxyphenyl)sulfanyl]-6-ethylthieno[2,3-d]pyrimidin-4(3H)-one [Gangjee 2009]; 0.0013 mM for 2-amino-6-ethyl-5-[(4-fluorophenyl)sulfanyl]thieno[2,3-d]pyrimidin-4(3H)-one [Gangjee 2009]; 0.0023 mM for 2-amino-6-ethyl-5-(2-naphthylthio)thieno[2,3-d]pyrimidin-4(3H)-one [Gangjee 2009]; 0.0046 mM for 2-amino-5-[(2,5-dimethoxyphenyl)sulfanyl]-6-ethylthieno[2,3-d]pyrimidin-4(3H)-one [Gangjee 2009]; 0.0056 mM for 2-amino-6-ethyl-5-(phenylsulfanyl)thieno[2,3-d]pyrimidin-4(3H)-one [Gangjee 2009]; 0.00038 mM for raltitrexed (at 30°C and pH 7.4) [Gangjee 2010]; 0.0054 mM for N-[4-[(2,4-diamino-5-methyl-furo[2,3-d]pyrimidin-6-yl)thio]-benzoyl]-L-glutamic acid (at 30°C and pH 7.4) [Gangjee 2010]; 0.0095 mM for pemetrexed (at 30°C and pH 7.4) [Gangjee 2010]; 0.029 mM for methotrexate (at 30°C and pH 7.4) [Gangjee 2010]; 0.00144 mM for ZD1694 (wild type enzyme, in 50 mM Tris-HCl, pH 7.4, 1 mM EDTA, 0.2% 2-mercaptoethanol, at 22°C) [Luo 2011]; 0.034 mM for ZD1694 (mutant enzyme A191K, in 50 mM Tris-HCl, pH 7.4, 1 mM EDTA, 0.2% 2-mercaptoethanol, at 22°C) [Luo 2011]; 0.0000037 mM for N',N'-diacetyl-N-(5-cyano-1,6-dihydro-6-oxo-4-p-tolylpyrimidin-2-yl)acetohydrazide (pH 7.4, 30°C) [Amin 2019]; 0.0000042 mM for N'-(5-cyano-1,6-dihydro-6-oxo-4-p-tolylpyrimidin-2-yl)-4-nitrobenzohydrazide (pH 7.4, 30°C) [Amin 2019]; 0.0000044 mM for 2-hydrazinyl-1,6-dihydro-6-oxo-4-p-tolyl pyrimidine-5-carbonitrile (pH 7.4, 30°C) [Amin 2019]; 0.0000046 mM for 1-(5-cyano-1,6-dihydro-6-oxo-4-p-tolylpyrimidin-2-yl)-4-phenylthiosemicarbazide (pH 7.4, 30°C) [Amin 2019]
IC50 in Homo sapiens: 0.0000047 mM for 4-chloro-N'-(5-cyano-1,6-dihydro-6-oxo-4-p-tolylpyrimidin-2-yl)benzohydrazide (pH 7.4, 30°C) [Amin 2019]; 0.0000081 mM for 2-chloro-N'-[5-methyl-4-(4-methylphenyl)-6-oxo-1,6-dihydropyrimidin-2-yl]acetohydrazide (pH 7.4, 30°C) [Amin 2019]; 0.000013 mM for 2-(2-(4-hydroxybenzylidene)hydrazinyl)-6-oxo-4-(p-tolyl)-1,6-dihydropyrimidine-5-carbonitrile (pH 7.4, 30°C) [Amin 2019]; 0.0000157 mM for N'-(5-cyano-1,6-dihydro-6-oxo-4-p-tolylpyrimidin-2-yl)benzohydrazide (pH 7.4, 30°C) [Amin 2019]; 0.00013 mM for N-(2-(1-(4-chlorophenyl)-1H-1,2,3-triazol-4-yl) phenyl)-2,4-dioxo-1,2,3,4-tetrahydropyrimidine-5-sulfonamide (pH 7.4, 30°C) [Lu 2019]; 0.00045 mM for N-(3-(1-(4-chlorophenyl)-1H-1,2,3-triazol-4-yl) phenyl)-2,4-dioxo-1,2,3,4-tetrahydropyrimidine-5-sulfonamide (pH 7.4, 30°C) [Lu 2019]; 0.00056 mM for N-(3-(1-(3-chlorophenyl)-1H-1,2,3-triazol-4-yl) phenyl)-2,4-dioxo-1,2,3,4-tetrahydropyrimidine-5-sulfonamide (pH 7.4, 30°C) [Lu 2019]; 0.0006 mM for N-(2-(1-(3-chlorophenyl)-1H-1,2,3-triazol-4-yl) phenyl)-2,4-dioxo-1, 2,3,4-tetrahydropyrimidine-5-sulfonamide (pH 7.4, 30°C) [Lu 2019]; 0.00074 mM for N-(4-(1-(4-chlorophenyl)-1H-1,2,3-triazol-4-yl) phenyl)-2,4-dioxo-1,2,3,4-tetrahydropyrimidine-5-sulfonamide (pH 7.4, 30°C) [Lu 2019]; 0.00087 mM for N-(2-(1-(2-chlorophenyl)-1H-1,2,3-triazol-4-yl) phenyl)-2,4-dioxo-1,2,3,4-tetrahydropyrimidine-5-sulfonamide (pH 7.4, 30°C) [Lu 2019]; 0.00128 mM for N-(3-(1-(2-chlorophenyl)-1H-1,2,3-triazol-4-yl) phenyl)-2,4-dioxo-1,2,3,4-tetrahydropyrimidine-5-sulfonamide (pH 7.4, 30°C) [Lu 2019]; 0.00158 mM for N-(4-(1-(3-chlorophenyl)-1H-1,2,3-triazol-4-yl) phenyl)-2,4-dioxo-1,2,3,4-tetrahydropyrimidine-5-sulfonamide (pH 7.4, 30°C) [Lu 2019]; 0.00165 mM for N-(4-(1-(2-chlorophenyl)-1H-1,2,3-triazol-4-yl) phenyl)-2,4-dioxo-1,2,3,4-tetrahydropyrimidine-5-sulfonamide (pH 7.4, 30°C) [Lu 2019]; 0.00197 mM for 2,4-dioxo-N-(2-(1-(m-tolyl)-1H-1,2,3-triazol-4-yl)phenyl)-1, 2, 3, 4-tetrahydropyrimidine-5-sulfonamide (pH 7.4, 30°C) [Lu 2019]; 0.03 mM for SELSCQLY (mutant Y202A, pH not specified in the publication, temperature not specified in the publication) [Tochowicz 2015]; 0.045 mM for SELSCQLY (wild-type, pH not specified in the publication, temperature not specified in the publication) [Tochowicz 2015]; 0.05 mM for VNSELSCQ (mutant Y202A, pH not specified in the publication, temperature not specified in the publication) [Tochowicz 2015]; 0.052 mM for SELSCQLY (mutant K47A, pH not specified in the publication, temperature not specified in the publication) [Tochowicz 2015]
IC50 in Homo sapiens: 0.053 mM for VNSELSCQ (mutant K47A, pH not specified in the publication, temperature not specified in the publication) [Tochowicz 2015]; 0.056 mM for QFYVVNSE (mutant K47A, pH not specified in the publication, temperature not specified in the publication) [Tochowicz 2015]; 0.057 mM for LSCQLYQR (mutant K47A, pH not specified in the publication, temperature not specified in the publication) [Tochowicz 2015]; 0.057 mM for YVVNSELS (mutant K47A, pH not specified in the publication, temperature not specified in the publication) [Tochowicz 2015]; 0.062 mM for YVVNSELS (wild-type, pH not specified in the publication, temperature not specified in the publication) [Tochowicz 2015]; 0.063 mM for CQLYQRSG (mutant K47A, pH not specified in the publication, temperature not specified in the publication) [Tochowicz 2015]; 0.067 mM for LSCQLYQR (mutant Y202A, pH not specified in the publication, temperature not specified in the publication) [Tochowicz 2015]; 0.068 mM for LSCQLYQR (wild-type, pH not specified in the publication, temperature not specified in the publication) [Tochowicz 2015]; 0.068 mM for CQLYQRSG (wild-type, pH not specified in the publication, temperature not specified in the publication) [Tochowicz 2015]; 0.068 mM for CQLYQRSG (mutant Y202A, pH not specified in the publication, temperature not specified in the publication) [Tochowicz 2015]; 0.071 mM for QFYVVNSE (mutant Y202A, pH not specified in the publication, temperature not specified in the publication) [Tochowicz 2015]; 0.075 mM for LSCQLYQR (wild-type, pH not specified in the publication, temperature not specified in the publication) [Tochowicz 2015]; 0.075 mM for LCQFYVVN (mutant Y202A, pH not specified in the publication, temperature not specified in the publication) [Tochowicz 2015]; 0.075 mM for YVVNSELS (mutant Y202A, pH not specified in the publication, temperature not specified in the publication) [Tochowicz 2015]; 0.08 mM for LCQFYVVN (mutant K47A, pH not specified in the publication, temperature not specified in the publication) [Tochowicz 2015]; 0.081 mM for QFYVVNSE (wild-type, pH not specified in the publication, temperature not specified in the publication) [Tochowicz 2015]; 0.088 mM for LCQFYVVN (wild-type, pH not specified in the publication, temperature not specified in the publication) [Tochowicz 2015]; 0.088 mM for VNSELSCQ (wild-type, pH not specified in the publication, temperature not specified in the publication) [Tochowicz 2015]; 0.12 mM for LCQFYVVN (mutant F59A, pH not specified in the publication, temperature not specified in the publication) [Tochowicz 2015]
IC50 in Homo sapiens: 0.152 mM for LSCQLYQR (mutant K47A, pH not specified in the publication, temperature not specified in the publication) [Tochowicz 2015]; 0.188 mM for LCQFYVVN (mutant L198A, pH not specified in the publication, temperature not specified in the publication) [Tochowicz 2015]; 0.3 mM for LSCQLYQR (mutant F59A, pH not specified in the publication, temperature not specified in the publication) [Tochowicz 2015]; 0.3 mM for SELSCQLY (mutant F59A, pH not specified in the publication, temperature not specified in the publication) [Tochowicz 2015]; 0.3 mM for YVVNSELS (mutant F59A, pH not specified in the publication, temperature not specified in the publication) [Tochowicz 2015]; 0.3 mM for VNSELSCQ (mutant F59A, pH not specified in the publication, temperature not specified in the publication) [Tochowicz 2015]; 0.3 mM for CQLYQRSG (mutant F59A, pH not specified in the publication, temperature not specified in the publication) [Tochowicz 2015]; 0.3 mM for LSCQLYQR (mutant L198A, pH not specified in the publication, temperature not specified in the publication) [Tochowicz 2015]; 0.3 mM for SELSCQLY (mutant L198A, pH not specified in the publication, temperature not specified in the publication) [Tochowicz 2015]; 0.3 mM for QFYVVNSE (mutant L198A, pH not specified in the publication, temperature not specified in the publication) [Tochowicz 2015]; 0.3 mM for YVVNSELS (mutant L198A, pH not specified in the publication, temperature not specified in the publication) [Tochowicz 2015]; 0.3 mM for VNSELSCQ (mutant L198A, pH not specified in the publication, temperature not specified in the publication) [Tochowicz 2015]; 0.3 mM for CQLYQRSG (mutant L198A, pH not specified in the publication, temperature not specified in the publication) [Tochowicz 2015]; 0.3 mM for LSCQLYQR (mutant Y202A, pH not specified in the publication, temperature not specified in the publication) [Tochowicz 2015]; 0.5 mM for LSCQLYQR (mutant L198A, pH not specified in the publication, temperature not specified in the publication) [Tochowicz 2015]
KM in Homo sapiens: 0.0022 mM for 5,10-methylenetetrahydropteroylpentaglutamate [Dolnick 1978]; 0.0037 mM for 2'-deoxyuridylate [Dolnick 1978]; 0.031 mM for 5,10-methylenetetrahydropteroylglutamate [Dolnick 1978]; 0.0035 mM for [6R]methylenetetrahydropteroyltriglutamate [Radparvar 1988]; 0.0036 mM for 2'-deoxyuridylate [Radparvar 1988]; 0.0043 mM for [6R]methylenetetrahydropteroylglutamate [Radparvar 1988]; 0.0043 mM for [6R]methylenetetrahydropteroylheptaglutamate [Radparvar 1988]; 0.0065 mM for [6R]methylenetetrahydropteroyldiglutamate [Radparvar 1988]; 0.0083 mM for [6R]methylenetetrahydropteroylpentaglutamate [Radparvar 1988]; 0.0087 mM for [6R]methylenetetrahydropteroylhexaglutamate [Radparvar 1988]; 0.0109 mM for [6R]methylenetetrahydropteroyltetraglutamate [Radparvar 1988]; 0.0018 mM for 2'-deoxyuridylate [Hekmat-Nejad 1996]; 0.008 mM for methylenetetrahydrofolate [Hekmat-Nejad 1996]; 0.031 mM for methylenetetrahydrofolate [Hekmat-Nejad 1996]; 0.0007 mM for 2'-deoxyuridylate (mutant 362(T51S,K82Q,N171S)) [Kawate 2002]; 0.001 mM for 2'-deoxyuridylate (mutant Y258F) [Kawate 2002]; 0.0011 mM for 2'-deoxyuridylate (mutant 302(T53S,Y258F)) [Kawate 2002]; 0.002 mM for 2'-deoxyuridylate (wild type) [Kawate 2002]; 0.0026 mM for 2'-deoxyuridylate (mutant T51S) [Kawate 2002]; 0.00085 mM for dUMP (mutant enzyme A191K, at 37°C) [Lovelace 2009]; 0.00096 mM for dUMP (mutant enzyme M190E, at 37°C) [Lovelace 2009]; 0.00259 mM for dUMP (wild type enzyme, at 37°C) [Lovelace 2009]; 0.01563 mM for dUMP (mutant enzyme L198P, at 37°C) [Lovelace 2009]; 0.179 mM for dUMP (mutant enzyme M190K, at 37°C) [Lovelace 2009]; 0.0023 mM for dUMP (apparent value, wild type enzyme, pH not specified in the publication, at 37°C) [Huang 2010]; 0.0044 mM for dUMP (apparent value, mutant enzyme V3Y, pH not specified in the publication, at 37°C) [Huang 2010]; 0.011 mM for dUMP (apparent value, mutant enzyme V3T, pH not specified in the publication, at 37°C) [Huang 2010]; 0.022 mM for dUMP (apparent value, mutant enzyme V3A, pH not specified in the publication, at 37°C) [Huang 2010]; 0.109 mM for dUMP (apparent value, mutant enzyme V3L, pH not specified in the publication, at 37°C) [Huang 2010]; 0.134 mM for dUMP (apparent value, mutant enzyme V3F, pH not specified in the publication, at 37°C) [Huang 2010]; 0.0015 mM for 5,10-methylenetetrahydrofolate (wild type enzyme, in 50 mM TES buffer, 50 mM, MgCl2, 13 mM formalin, 2 mM EDTA, 0.15 mM 2-mercaptoethanol, pH 7.4, at 25°C) [Cardinale 2010]; 0.0054 mM for dUMP (mutant enzyme E30W, in 50 mM TES buffer, 50 mM, MgCl2, 13 mM formalin, 2 mM EDTA, 0.15 mM 2-mercaptoethanol, pH 7.4, at 25°C) [Cardinale 2010]
KM in Homo sapiens: 0.0078 mM for dUMP (wild type enzyme, in 50 mM TES buffer, 50 mM, MgCl2, 13 mM formalin, 2 mM EDTA, 0.15 mM 2-mercaptoethanol, pH 7.4, at 25°C) [Cardinale 2010]; 0.0524 mM for 5,10-methylenetetrahydrofolate (mutant enzyme E30W, in 50 mM TES buffer, 50 mM, MgCl2, 13 mM formalin, 2 mM EDTA, 0.15 mM 2-mercaptoethanol, pH 7.4, at 25°C) [Cardinale 2010]; 0.0025 mM for dUMP (pH 7.5, 22°C) [Islam 2018]; 0.0029 mM for 5,10-methylenetetrahydrofolate (presence of Mg2+, pH 7.5, 22°C) [Islam 2018]; 0.0042 mM for dUMP (presence of Mg2+, pH 7.5, 22°C) [Islam 2018]; 0.045 mM for 5,10-methylenetetrahydrofolate (pH 7.5, 22°C) [Islam 2018]
kcat in Homo sapiens: 4.17 s-1 for dUMP [Lockshin 1979]; 0.03 s-1 for dUMP (mutant enzyme M190K, at 37°C) [Lovelace 2009]; 0.52 s-1 for dUMP (mutant enzyme A191K, at 37°C) [Lovelace 2009]; 0.53 s-1 for dUMP (mutant enzyme M190E, at 37°C) [Lovelace 2009]; 1.64 s-1 for dUMP (mutant enzyme L198P, at 37°C) [Lovelace 2009]; 3.11 s-1 for dUMP (wild type enzyme, at 37°C) [Lovelace 2009]; 3.9 s-1 for 5,10-methylenetetrahydrofolate (mutant enzyme E30W, in 50 mM TES buffer, 50 mM, MgCl2, 13 mM formalin, 2 mM EDTA, 0.15 mM 2-mercaptoethanol, pH 7.4, at 25°C) [Cardinale 2010]; 3.9 s-1 for dUMP (mutant enzyme E30W, in 50 mM TES buffer, 50 mM, MgCl2, 13 mM formalin, 2 mM EDTA, 0.15 mM 2-mercaptoethanol, pH 7.4, at 25°C) [Cardinale 2010]; 48 s-1 for 5,10-methylenetetrahydrofolate (wild type enzyme, in 50 mM TES buffer, 50 mM, MgCl2, 13 mM formalin, 2 mM EDTA, 0.15 mM 2-mercaptoethanol, pH 7.4, at 25°C) [Cardinale 2010]; 48 s-1 for dUMP (wild type enzyme, in 50 mM TES buffer, 50 mM, MgCl2, 13 mM formalin, 2 mM EDTA, 0.15 mM 2-mercaptoethanol, pH 7.4, at 25°C) [Cardinale 2010]; 0.52 s-1 for 5,10-methylenetetrahydrofolate (presence of Mg2+, pH 7.5, 22°C) [Islam 2018]; 0.54 s-1 for 5,10-methylenetetrahydrofolate (pH 7.5, 22°C) [Islam 2018]
kcat/KM in Homo sapiens: 0.00000016 mM-1 s-1 for dUMP (mutant enzyme M190K, at 37°C) [Lovelace 2009]; 0.0001 mM-1 s-1 for dUMP (mutant enzyme L198P, at 37°C) [Lovelace 2009]; 0.00055 mM-1 s-1 for dUMP (mutant enzyme M190E, at 37°C) [Lovelace 2009]; 0.00061 mM-1 s-1 for dUMP (mutant enzyme A191K, at 37°C) [Lovelace 2009]; 0.0012 mM-1 s-1 for dUMP (wild type enzyme, at 37°C) [Lovelace 2009]; 70 mM-1 s-1 for 5,10-methylenetetrahydrofolate (mutant enzyme E30W, in 50 mM TES buffer, 50 mM, MgCl2, 13 mM formalin, 2 mM EDTA, 0.15 mM 2-mercaptoethanol, pH 7.4, at 25°C) [Cardinale 2010]; 720 mM-1 s-1 for dUMP (mutant enzyme E30W, in 50 mM TES buffer, 50 mM, MgCl2, 13 mM formalin, 2 mM EDTA, 0.15 mM 2-mercaptoethanol, pH 7.4, at 25°C) [Cardinale 2010]; 3200 mM-1 s-1 for 5,10-methylenetetrahydrofolate (wild type enzyme, in 50 mM TES buffer, 50 mM, MgCl2, 13 mM formalin, 2 mM EDTA, 0.15 mM 2-mercaptoethanol, pH 7.4, at 25°C) [Cardinale 2010]; 6150 mM-1 s-1 for dUMP (wild type enzyme, in 50 mM TES buffer, 50 mM, MgCl2, 13 mM formalin, 2 mM EDTA, 0.15 mM 2-mercaptoethanol, pH 7.4, at 25°C) [Cardinale 2010]; 120 mM-1 s-1 for dUMP (pH 7.5, 22°C) [Islam 2018]; 120 mM-1 s-1 for 5,10-methylenetetrahydrofolate (presence of Mg2+, pH 7.5, 22°C) [Islam 2018]; 180 mM-1 s-1 for dUMP (presence of Mg2+, pH 7.5, 22°C) [Islam 2018]; 220 mM-1 s-1 for 5,10-methylenetetrahydrofolate (pH 7.5, 22°C) [Islam 2018]
Specific activity in Homo sapiens: 3.8 µmol/min/mg [Lockshin 1979]; 0.0063 µmol/min/mg [Radparvar 1988]; 1.26 µmol/min/mg (pH 7.2, 22°C) [Lovelace 2007]

References:
[Blakeley 1963] Blakeley, R.L. The biosythesis of thymidylic acid. IV. Further studies on thymidylate synthetase (1963), J. Biol. Chem., 238, 2113-2118.
[Danenberg 1977] Danenberg, P.V. Thymidylate synthetase - a target enzyme in cancer chemotherapy (1977), Biochim. Biophys. Acta, 473, 73-92.
[Dolnick 1978] Dolnick, B.J.; Cheng, Y.C. Human thymidylate synthetase. II. Derivatives of pteroylmono- and -polyglutamates as substrates and inhibitors (1978), J. Biol. Chem., 253, 3563-3567.
[Lockshin 1979] Lockshin, A.; Moran, R.G.; Danenberg, P.V. Thymidylate synthetase purified to homogeneity from human leukemic cells (1979), Proc. Natl. Acad. Sci. USA, 76, 750-754.
[Radparvar 1988] Radparvar, S.; Houghton, P.J.; Houghton, J.A. Characteristics of thymidylate synthase purified from a human colon adenocarcinoma (1988), Arch. Biochem. Biophys., 260, 342-350.
[Balinska 1991] Balinska, M.; Rhee, M.; Whiteley, J.M.; Priest, D.G.; Galivan, J. Inhibition of mammalian thymidylate synthase by 10-formyltetrahydropteroylpolyglutamate (1991), Arch. Biochem. Biophys., 284, 219-222.
[Hekmat-Nejad 1996] Hekmat-Nejad, M.; Rathod, P.K. Kinetics of Plasmodium flaciparum thymidylate synthase: interactions with high-affinity metabolites of 5-fluoroorotate and D1694 (1996), Antimicrob. Agents Chemother., 40, 1628-1632.
[Spencer 1997] Spencer, H.T.; Villafranca, J.E.; Appleman, J.R. Kinetic scheme for thymidylate synthase from Escherichia coli: determination from measurements of ligand binding, primary and secondary isotope effects, and pre-steady-state catalysis (1997), Biochemistry, 36, 4212-4222.
[Kawate 2002] Kawate, H.; Landis, D.M.; Loeb, L.A. Distribution of mutations in human thymidylate synthase yielding resistance to 5-fluorodeoxyuridine (2002), J. Biol. Chem., 277, 36304-36311.
[Gangjee 2008a] Gangjee, A.; Li, W.; Yang, J.; Kisliuk, R.L. Design, synthesis, and biological evaluation of classical and nonclassical 2-amino-4-oxo-5-substituted-6-methylpyrrolo[3,2-d]pyrimidines as dual thymidylate synthase and dihydrofolate reductase inhibitors (2008), J. Med. Chem., 51, 68-76.
[Lovelace 2007] Lovelace, L.L.; Gibson, L.M.; Lebioda, L. Cooperative inhibition of human thymidylate synthase by mixtures of active site binding and allosteric inhibitors (2007), Biochemistry, 46, 2823-2830.
[Gangjee 2008b] Gangjee, A.; Qiu, Y.; Li, W.; Kisliuk, R.L. Potent dual thymidylate synthase and dihydrofolate reductase inhibitors: classical and nonclassical 2-amino-4-oxo-5-arylthio-substituted-6-methylthieno[2,3-d]pyrimidine antifolates (2008), J. Med. Chem., 51, 5789-5797.
[McGuire 2009] McGuire, J.J.; Haile, W.H. Metabolism-blocked antifolates as potential anti-rheumatoid arthritis agents: 4-amino-4-deoxy-5,8,10-trideazapteroyl-D,L-4-methyleneglutamic acid (CH-1504) and its analogs (2009), Biochem. Pharmacol., 77, 1161-1172.
[Showalter 2008] Showalter, S.L.; Showalter, T.N.; Witkiewicz, A.; Havens, R.; Kennedy, E.P.; Hucl, T.; Kern, S.E.; Yeo, C.J.; Brody, J.R. Evaluating the drug-target relationship between thymidylate synthase expression and tumor response to 5-fluorouracil. Is it time to move forward? (2008), Cancer Biol. Ther., 7, 986-994.
[Jason 2008] Jason, T.L.; Figueredo, R.; Ferguson, P.J.; Vincent, M.D.; Berg, R.W.; Koropatnick, J. ODN 491, a novel antisense oligodeoxynucleotide that targets thymidylate synthase, exerts cell-specific effects in human tumor cell lines (2008), DNA Cell Biol., 27, 229-240.
[Bielas 2009] Bielas, J.H.; Schmitt, M.W.; Icreverzi, A.; Ericson, N.G.; Loeb, L.A. Molecularly evolved thymidylate synthase inhibits 5-fluorodeoxyuridine toxicity in human hematopoietic cells (2009), Hum. Gene Ther., 20, 1703-1707.
[Gangjee 2009] Gangjee, A.; Li, W.; Kisliuk, R.L.; Cody, V.; Pace, J.; Piraino, J.; Makin, J. Design, synthesis, and X-ray crystal structure of classical and nonclassical 2-amino-4-oxo-5-substituted-6-ethylthieno[2,3-d]pyrimidines as dual thymidylate synthase and dihydrofolate reductase inhibitors and as potential antitumor agents (2009), J. Med. Chem., 52, 4892-4902.
[Lovelace 2009] Lovelace, L.L.; Johnson, S.R.; Gibson, L.M.; Bell, B.J.; Berger, S.H.; Lebioda, L. Variants of human thymidylate synthase with loop 181-197 stabilized in the inactive conformation (2009), Protein Sci., 18, 1628-1636.
[Gangjee 2010] Gangjee, A.; Jain, H.D.; Phan, J.; Guo, X.; Queener, S.F.; Kisliuk, R.L. 2,4-Diamino-5-methyl-6-substituted arylthio-furo[2,3-d]pyrimidines as novel classical and nonclassical antifolates as potential dual thymidylate synthase and dihydrofolate reductase inhibitors (2010), Bioorg. Med. Chem., 18, 953-961.
[Huang 2010] Huang, X.; Gibson, L.M.; Bell, B.J.; Lovelace, L.L.; Pena, M.M.; Berger, F.G.; Berger, S.H.; Lebioda, L. Replacement of Val3 in human thymidylate synthase affects its kinetic properties and intracellular stability (2010), Biochemistry, 49, 2475-2482.
[Cardinale 2010] Cardinale, D.; Salo-Ahen, O.; Guaitoli, G.; Ferrari, S.; Venturelli, A.; Franchini, S.; Battini, R.; Ponterini, G.; Wade, R.; Costi, M. Design and characterization of a mutation outside the active site of human thymidylate synthase that affects ligand binding (2010), Protein Eng., 23, 81-89.
[Luo 2011] Luo, B.; Repalli, J.; Yousef, A.M.; Johnson, S.R.; Lebioda, L.; Berger, S.H. Human thymidylate synthase with loop 181-197 stabilized in an inactive conformation: ligand interactions, phosphorylation, and inhibition profiles (2011), Protein Sci., 20, 87-94.
[Cannazza 2014] Cannazza, G.; Cazzato, A.S.; Marraccini, C.; Pavesi, G.; Pirondi, S.; Guerrini, R.; Pela, M.; Frassineti, C.; Ferrari, S.; Marverti, G.; Ponterini, G.; Costi, M.P. Internalization and stability of a thymidylate synthase peptide inhibitor in ovarian cancer cells (2014), J. Med. Chem., 57, 10551-10556.
[Amin 2019] Amin, L.H.T.; Shawer, T.Z.; El-Naggar, A.M.; El-Sehrawi, H.M.A. Design, synthesis, anticancer evaluation and docking studies of new pyrimidine derivatives as potent thymidylate synthase inhibitors (2019), Bioorg. Chem., 91, 103159 .
[Li 2018] Li, X.Y.; Liang, J.W.; Mohamed O, K.; Zhang, T.J.; Lu, G.Q.; Meng, F.H. Design, synthesis and biological evaluation of N-phenyl-(2,4-dihydroxypyrimidine-5-sulfonamido)benzoyl hydrazide derivatives as thymidylate synthase (TS) inhibitors and as potential antitumor drugs (2018), Eur. J. Med. Chem., 154, 267-279 .
[Lu 2019] Lu, G.Q.; Li, X.Y.; Mohamed O, K.; Wang, D.; Meng, F.H. Design, synthesis and biological evaluation of novel uracil derivatives bearing 1, 2, 3-triazole moiety as thymidylate synthase (TS) inhibitors and as potential antitumor drugs (2019), Eur. J. Med. Chem., 171, 282-296 .
[Heble 2016] Heble, N.; Mavillapalli, R.; Selvaraj, R.; Jeyabalan, S. Molecular docking studies of phytoconstituents identified in Crocus sativus, Curcuma longa, Cassia occidentalis and Moringa oleifera on thymidylate synthase - An enzyme target for anti-cancer activity (2016), J. Appl. Pharm. Sci., 6, 131-135 .
[Chen 2017] Chen, D.; Jansson, A.; Sim, D.; Larsson, A.; Nordlund, P. Structural analyses of human thymidylate synthase reveal a site that may control conformational switching between active and inactive states (2017), J. Biol. Chem., 292, 13449-13458 .
[Tochowicz 2015] Tochowicz, A.; Santucci, M.; Saxena, P.; Guaitoli, G.; Trande, M.; Finer-Moore, J.; Stroud, R.; Costi, M. Alanine mutants of the interface residues of human thymidylate synthase decode key features of the binding mode of allosteric anticancer peptides (2015), J. Med. Chem., 58, 1012-1018 .
[Islam 2018] Islam, Z.; Gurevic, I.; Strutzenberg, T.S.; Ghosh, A.K.; Iqbal, T.; Kohen, A. Bacterial versus human thymidylate synthase Kinetics and functionality (2018), PLoS ONE, 13, e0196506 .